Automatic matches of the figure's words to Homo sapiens gene names (unchecked): VDR, RXRB, RXRG, RXRA

Caption: The diagram of classic vitamin D signaling pathway. Vitamin D binds to its receptor, which dimerizes, preferentially vitamin D response elements in the DNA to regulate transcriprion. VDR, vitamin D receptor; RXR, retinoid X receptor.
Paper: The pleiomorphic actions of vitamin D and its importance for children. Se Young Kim. Ann Pediatr Endocrinol Metab. 2013 Jun;18(2):45-54. PMC4027090, Fig. 4
Pathway figure: The diagram of classic vitamin D signaling pathway
